Organisms with evidence: Ipomoea purpurea, Ipomoea nil
Source: PlantCyc 17.0

Reactions in order:
1. UDP-α-D-glucose + delphinidin-3-O-β-D-glucoside => delphinidin 3-O-sophoroside + UDP (EC 2.4.1)
   enzyme: anthocyanidin 3-O-glucoside 2''-O-glucosyltransferase [Ipomoea purpurea], encoded by Ip3GGT
   enzyme: anthocyanidin 3-O-glucoside 2''-O-glucosyltransferase [Ipomoea nil], encoded by Dusky
2. UDP-α-D-glucose + pelargonidin-3-O-β-D-glucoside => pelargonidin 3-O-sophoroside + UDP + H+ (EC 2.4.1)
   enzyme: anthocyanidin 3-O-glucoside 2''-O-glucosyltransferase [Ipomoea purpurea], encoded by Ip3GGT
   enzyme: anthocyanidin 3-O-glucoside 2''-O-glucosyltransferase [Ipomoea nil], encoded by Dusky
3. UDP-α-D-glucose + cyanidin-3-O-β-D-glucoside => cyanidin 3-O-sophoroside + UDP (EC 2.4.1)
   enzyme: anthocyanidin 3-O-glucoside 2''-O-glucosyltransferase [Ipomoea purpurea], encoded by Ip3GGT
   enzyme: anthocyanidin 3-O-glucoside 2''-O-glucosyltransferase [Ipomoea nil], encoded by Dusky

Genes (2): Ip3GGT, Dusky

Pathway name: anthocyanidin sophoroside metabolism

Identifier: PWY-5286
Pathway class: Anthocyanin Biosynthesis; Metabolic Clusters
Linked pathways: delphinidin-3-O-β-D-glucoside -> anthocyanin biosynthesis (delphinidin 3-O-glucoside)
Expected taxonomic range: Magnoliopsida
References: PMID 11557083, 15577190, 1367882, 7763602, 16045946, 7492373, 8722091, 12031427, 15842621, 11308352, 10227139, 11515552, 11421075, 14581624

Summary:
General background: Diverse structures of anthocyanins significantly contribute to flower color, an important floricultural trait in ornamental plants. The 3-O-glucosylated anthocyanins represent the first stable molecules which are further decorated through glycosylation, acylation and methylation involved in fine adjustment and color variation and stabilization. Antocyanidins often occur as sophoroside, i.e. a diglucoside that consists of glucose attached to the 2''-O-position of the 3-O-glucose moiety of anthocyanidins. Such sophoroside, frequently acylated and methylated, are widely found in such plant families as Lamiacea [PMID 11557083], Convolvulaceae [PMID 15577190] [PMID 1367882] [PMID 7763602] [PMID 7492373] [PMID 16045946] and Ranunculacea [PMID 8722091] [PMID 12031427]. The anthocyanidin that confers the bright blue color to Ipomoea nil (a member of the Convolvulacea) is a sophoroside that forms a complex with several caffeoyl residues, known as Heavenly Blue Antocyanin (HBA). Reddish-brown flowers of dusky mutants of Ipomoea nil contain Wedding Bells Anthocyanin (WBA) representing the most favorite flower hue for Japanese floriculturists [PMID 15842621]. Anthocyanidin sophoroside and their derivatives have been demonstrated to exhibit a strong inhibition of maltase when subjected to an α-glucosidase (AGH) inhibitory assay. Acylation of the anthocyanidin sophoroside increased the inhibitory action substantially [PMID 11308352]. Acylation as a promoting agent has also been shown for the antimutagenicity effect against Salmonella typhimurium TA 98 caused by anthocyanidin sophoroside [PMID 10227139] [PMID 11515552]. Although anthocyanidin sophoroside and derivatives are induced by UV-B (290-320 nm) and act as protectants UV-A irradiation (320-400 nm) produces a down regulation of those anthocyanins implying complex interactions between UVA and UVB responses that remain to be addressed [PMID 11421075]. About the pathway: The crucial step in the formation of anthocyanidin sophoroside as precursors for HBA and WBA in Ipomoea is catalyzed by the anthocyanidin 3-O-glucoside 2-O''-glucosyltransferase (3GGT). The enzyme adds glucose to anthocyanidin 3-glucosides at the 2''-O-position of the glucose moiety forming the corresponding sophorosides. Although the enzyme accepts all three major anthocyanidin 3-O-glucoside, anthocyanidin 3,5-diglucoside are not suitable substrates for the 3GGT [PMID 15842621]. The reddish-brown hue of the flowers (WBA) in mutants of Ipomoea is based on pelargonidin- based anthocyanins whereas the blue flower color (HBA) in this plant has been synthesized from cyanidin-based anthocyanins. It has been found that all the mutants are deficient in a gene that encodes flavonoid 3'-hydroxylase (compare leucopelargonidin and leucocyanidin biosynthesis), involved in the earlier steps towards the biosynthesis of anthocyanins [PMID 14581624].
